Candidate Homo sapiens genes, from OCR of the figure and alias matching: SYK, LYN, BTK, BLNK, PDK1, GRB2, BAD, CASP9, BCL10, MALT1, RAF1, SRC, JUN, ATF2, FOS

Caption: IL-4 induces an alternate pathway for BCR signalling. Some elements involved in mediating BCR-triggered intracellular signalling are shown. Mediators grouped together as the signalosome (PI-3K, Btk, BLNK, PLCγ2, and PKCβ) are indicated by the shaded region. B cell treatment with IL-4 produces an alternate pathway for BCR signalling, shown as a green arrow, that bypasses the need for multiple signalosome elements to bring about the downstream event of ERK phosphorylation, which is dependent on MEK activation here as in the classical pathway for BCR signalling. However, IL-4 treatment does not alter the requirement of signalosome mediators for BCR-triggered NF-κB activation. IL-4 induction of the alternate pathway for BCR signalling to pERK requires time and protein synthesis.
Paper: Receptor crosstalk: reprogramming B cell receptor signalling to an alternate pathway results in expression and secretion of the autoimmunity-associated cytokine, osteopontin. T. L. Rothstein, et al. J Intern Med. ;265(6):632-643. PMC2774770, F1
Pathway figure: IL-4 induces an alternate pathway for BCR signalling
